GEMIN8P4 (Homo sapiens): relations recorded in Comparative Toxicogenomics Database

GEMIN8P4 is affected by acrylamide [PMID 32763439]; birabresib [PMID 35486664]; cisplatin [PMID 27392435]; methylisothiazolinone [PMID 31629900]; sodium arsenite [PMID 34032870].